PFDN2 (Homo sapiens): relations recorded in Comparative Toxicogenomics Database
This database curates links between chemicals and genes. Its gene-to-gene pairs are inferred by rule, often only because both genes are linked to the same chemical, so the cited papers may not show a direct effect.

PFDN2 has its expression controlled by FGF2 [PMID 37664457]; INS [PMID 28628672].
PFDN2 has its state changed by AQP7 [PMID 11972053, 32406909]; AQP9 [PMID 11972053, 19341753, 32406909]; AS3MT [PMID 28537708, 32406909]; CTSL [PMID 23968587, 32406909]; GSTO1 [PMID 16930657, 32406909]; PNP [PMID 12928150, 19248796, 32406909]; SLCO1B1 [PMID 16479312, 32406909].
PFDN2 is affected by 3-isobutyl-1-methyl-7H-xanthine [PMID 28628672]; Arsenic [PMID 25304211]; Lactic Acid [PMID 30851411]; N(alpha)-methyl-L-tryptophan [PMID 31054353]; Vitamin E [PMID 19244175]; aflatoxin B1 [PMID 27153756]; arsenite(3-) [PMID 32406909]; atrazine [PMID 22378314]; benzo[a]pyrene [PMID 27901495]; bisphenol A [PMID 21786754, 30903817, 34186270, 37567409]; bisphenol F [PMID 28628672, 34186270]; copper(II) sulfate [PMID 19549813]; cyclosporin A [PMID 20106945, 25562108, 27989131]; dexamethasone [PMID 28628672]; dinophysistoxin 1 [PMID 28939011]; hydrogen peroxide [PMID 34581912]; indometacin [PMID 28628672]; ivermectin [PMID 32959892]; leflunomide [PMID 28988120]; methylparaben [PMID 31745603]; okadaic acid [PMID 28939011]; perfluorononanoic acid [PMID 32588087]; phenobarbital [PMID 19159669]; silicon dioxide [PMID 25895662]; sunitinib [PMID 31533062].
PFDN2 is affected by valproic acid [PMID 21318169, 29154799].
PFDN2 is in a complex with G3BP1.